bile acids 12-O-epimerization (MetaCyc pathway; reactions matched in BKMS-react)

- 12beta-hydroxysteroid dehydrogenase (EC 1.1.1.238): 3alpha,7alpha,12beta-trihydroxy-5beta-cholan-24-oate + NADP+ = 3alpha,7alpha-dihydroxy-12-oxo-5beta-cholan-24-oate + NADPH + H+
   note: natural substrates
   ids: KEGG R03495; MetaCyc 12-BETA-HYDROXYSTEROID-DEHYDROGENASE-RXN; BRENDA BR29274
- 12alpha-hydroxysteroid dehydrogenase (EC 1.1.1.176): cholate + NADP+ = 3alpha,7alpha-dihydroxy-12-oxo-5beta-cholan-24-oate + NADPH + H+
   note: natural substrates
   ids: KEGG R02793; MetaCyc 1.1.1.176-RXN; SABIO-RK 2667; BRENDA BR33657
- 12alpha-hydroxysteroid dehydrogenase (EC 1.1.1.176); 12beta-hydroxysteroid dehydrogenase (EC 1.1.1.238): 3alpha-hydroxy-12-oxo-5beta-cholanoate + NADPH = 3alpha,12beta-dihydroxy-5beta-cholanoate + NADP+
   note: natural substrates
   ids: MetaCyc RXN-21346,RXN-22304; BRENDA BS187868,BS230314
Gene names in square brackets are Swiss-Prot proteins with that EC number.